EFCAB2
Organism: Homo sapiens

Complexes listed under this subunit:
Nexin-dynein regulatory complex: DRC4, DRC5, DRC8, DRC11, DRC2, DRC7, FBXL13, DRC10, DRC1, DRC3, DRC9 [ComplexPortal; PMID 14755292, 37258679]